Cox6a2 (MGI:MGI:104649)
GO-CAM causal activity model. Organism: Mus musculus.

Other statements:
- Cox6a2 (located in mitochondrion (part of brain)) [high throughput direct assay: PMID 14651853]
- Cox6a2 (located in mitochondrion (part of heart)) [high throughput direct assay: PMID 14651853]
- Cox6a2 (located in mitochondrion (part of liver)) [high throughput direct assay: PMID 14651853]
- Cox6a2 (located in mitochondrion (part of metanephros)) [high throughput direct assay: PMID 14651853]
- Cox6a2 (located in mitochondrion) [high throughput direct assay: PMID 18614015]